Automatic matches of the figure's words to Homo sapiens gene names (unchecked): BRAF, EGFR, ATF2, JAK2, STAT3, XIAP, FAS

Caption: A schematic illustration of the principal signaling pathways that are affected by sodium arsenite (As) treatment. Arsenite accelerates activation of the MAPK pathways at the EGFR that finally up-regulates MAPK p38, ERK and JNK and the correspondent transcription factors of the AP-1 family: ATF2, c-Fos, c-Jun. Arsenite suppresses the JAK2-STAT3 and IKK-NF-κB signaling pathways and down-regulates expression of STAT3- and NF-κB-dependent anti-apoptotic genes. The third direction of the arsenic effects is linked with Rac1-NADPH oxidase activation, production ROS (superoxide), induction oxidative and genotoxic stress and initiation of the mitochondrial death pathway in some melanoma lines. At low doses (1–10 μM), arsenite preferentially plays a role of the regulator of cell signaling and gene expression, inducing expression and translocation to the cell surface TRAIL and its Receptor-1 and Receptor-2. This creates conditions for an induction of the TRAIL-mediated death pathway via paracrine mechanism and dramatically increases a susceptibility of arsenite-treated cells to the exogenous TRAIL. See additional explanation and references in the text.
Paper: Sodium arsenite accelerates TRAIL-mediated apoptosis in melanoma cells through upregulation of TRAIL-R1/R2 surface levels and downregulation of cFLIP expression. Vladimir N. Ivanov, et al. Exp Cell Res. ;312(20):4120-4138. PMC1839882, Fig. 9
Pathway figure: Schematic illustration of the principal signaling pathways that are affected by sodium arsenite (As) treatment
